MNXR135927: phosphatidylglycerol transport via ABC system (n-C14:1, periplasm)

Reaction: Phosphatidylglycerol ditetradec-7-enoyl (MNXM145918) [side 1] + H(+) (MNXM1) [side 2] + ADP (MNXM40333) [side 2] + phosphate (MNXM9) [side 2] = Phosphatidylglycerol ditetradec-7-enoyl (MNXM145918) [side 2] + ATP (MNXM3) [side 2] + H2O (WATER) [side 2]
Mass and charge balanced. Transport between compartments.

The same reaction in each source database:
- ModelSEED rxn09087 (phosphatidylglycerol transport via ABC system (n-C14:1, periplasm); PG141abcpp; phosphatidylglycerol transport via ABC system (n-C14:1)): H2O [inside] + ATP [inside] + Phosphatidylglycerol ditetradec-7-enoyl [inside] = ADP [inside] + Phosphate [inside] + H+ [inside] + Phosphatidylglycerol ditetradec-7-enoyl [outside]
